oar-miR-21
Ovis aries, miRTarBase

Content: experimentally tested microRNA to target interactions; genes are those of the organism named

Repressed targets with strong evidence (1):
- SOX6 (SRY-box transcription factor 6): Luciferase reporter assay, qRT-PCR; PMID 33117415
